Dystroglycan glycosylation pathway and the roles of B3GALNT2 and CHST10
Pathogenic mechanisms and clinical insights into B3GALNT2-related alpha-dystroglycanopathies. Xiaona Fu, et al. J Neuromuscul Dis. 2025 Nov;12(6). PMC13142883, F1

Schematic representation of the dystroglycan glycosylation pathway and the roles of B3GALNT2 and CHST10. The figure illustrates the structural organization of α-dystroglycan (α-DG) glycan moieties, their interaction with the extracellular matrix (ECM) components such as laminin, and the intracellular anchoring through β-dystroglycan (β-DG) to dystrophin and actin. B3GALNT2 is responsible for the β1,3 linkage of GalNAc to GlcNAc on the phosphorylated core M3 structure of α-DG in the endoplasmic reticulum (ER). CHST10, a Golgi-localized GalNAc 3-O-sulfotransferase, is depicted as upregulated in this study, although its direct functional contribution remains unclear

Automatic matches of the figure's words to Homo sapiens gene names (unchecked): GAL, B3GALNT2, CHST10
